The pharmacological mechanism of fluoxetine in astrocytes
Major depressive disorder: hypothesis, mechanism, prevention and treatment. Lulu Cui, et al. Signal Transduct Target Ther. 2024;9(NA). PMC10853571, F2

Schematic illustration of the pharmacological mechanism of fluoxetine in astrocytes. Acute treatment with fluoxetine at low concentrations (green arrows) stimulates Src, which phosphorylates EGF receptors by activating 5-HT2B receptors (5-HT2BR) and activates the PI3K/AKT signaling pathway. AKT phosphorylation induced by fluoxetine at low concentrations inhibits the expression of cFos and subsequently decreases the expression of caveolin-1 expression (chronic effects), which in turn decreases the membrane content of PTEN, induces phosphorylation and stimulation of PI3K and increases the phosphorylation of GSK3β, thus suppressing its activity. At higher concentrations, fluoxetine (red arrows) stimulates metalloproteinases (MMP) by activating 5-HT2BR and induces the release of growth factors, which stimulates EGF receptors and activates the mitogen-activated protein kinases (MAPK)/ERK1/2 signaling pathway. ERK1/2 phosphorylation induced by fluoxetine at high concentrations stimulates the expression of cFos and subsequently increases the expression of caveolin-1 (chronic effects), which inhibits PTEN/PI3K/AKT/GSK3β,60 ultimately leading to MDD like behavior. At high concentration, fluoxetine can also stimulate the activation of cPLA2a by the transactivation of EGFR/MAPK/ERK1/2 pathway, and the activated ERK1/2 can also increases the expression of cPLA2a at chronic treatments.61 In addition, the increased expression of cFos induced by fluoxetine can further increases the RNA editing of GluK2 by increasing the expression of ADAR2 at the chronic treatments, the function of the edited GluK2 by fluoxetine is down-regulated, which causes the acute glutamated induced Ca2+-dependent ERK phosphorylation is suppressed.63 Adobe Illustrator was used to generate this figure

Possible Homo sapiens genes, matched automatically to the figure's text: EGFR, SRC, EGF, PTEN
